Iothalamate meglumine (USP)
KEGG drug D01999
Also called: Meglumine iotalamate (JP19); Conray (TN)

Properties
- Formula: C11H9I3N2O4. C7H17NO5
- Exact mass: 808.8803
- Mol weight: 809.13

Efficacy
- Diagnostic aid (radiopaque medium)

Interactions
- DDI search

Classification
- Anatomical Therapeutic Chemical (ATC) classification > V VARIOUS > V08 CONTRAST MEDIA > V08A X-RAY CONTRAST MEDIA, IODINATED > V08AA Watersoluble, nephrotropic, high osmolar X-ray contrast media > V08AA04 Iotalamic acid
- Drugs listed in the Japanese Pharmacopoeia > Chemicals

Comment
- ATC code: V08AA04
- Chemical structure group: DG01175
- Product (DG01175): D01999<US> D04595<US>

Cross-references
- CAS: 13087-53-1
- PubChem: 7849061
- ChEBI: 31714
- LigandBox: D01999
- J-GLOBAL: J320.997K
